Ortholog: neomycin C epimerase
KEGG ortholog K13557
Symbol: neoN, neoH
EC: 5.1.3.-

Reactions catalysed
- Neomycin C <=> Neomycin B (R08904)

Pathways
- Neomycin, kanamycin and gentamicin biosynthesis (map00524)
- Biosynthesis of secondary metabolites (map01110)

Cross-references
- COG: COG0535

References
- Kudo F et al. Biosynthesis of 2-deoxystreptamine by three crucial enzymes in Streptomyces fradiae NBRC 12773. J Antibiot (Tokyo) 58:766-74 (2005) doi:10.1038/ja.2005.104
- Kudo F et al. Characterization of a radical S-adenosyl-L-methionine epimerase, NeoN, in the last step of neomycin B biosynthesis. J Am Chem Soc 136:13909-15 (2014) doi:10.1021/ja507759f
